CEBPE: innate immunity interactions
Curated in InnateDB. Organism: Homo sapiens.

CEBPE physically associates with the ALOX5AP (FLAP) promoter (physical association; ALOX5AP DNA). electrophoretic mobility supershift assay, monocyte, peripheral blood, PMID 12571239